One subsystem of OptFlux repository model iMF721, a genome-scale metabolic model of an organism that the file does not name: 1 reaction.
The model file names no subsystems; reactions are grouped by the subsystem or pathway that their identifiers have in BiGG, VMH, KEGG or MetaCyc, so a group may be only a fragment of its pathway.

- 2-Aminoadipate 6-semialdehyde => H2O + H+ + delta1-Piperideine-6-L-carboxylate in the cytosol. 2-Aminoadipate 6-semialdehyde (EC 1.4.1.18), spontaneous (no gene).

Subsystem: Tropane, piperidine and pyridine alkaloid biosynthesis